References for The Two-dimensional Metalic Nanofluidic Molybdenum disulfide, MoS2 Membrane (MoS2M) Family (TC 1.D.147)

Zhu, C., P. Liu, B. Niu, Y. Liu, W. Xin, W. Chen, X.Y. Kong, Z. Zhang, L. Jiang, and L. Wen. (2021). Metallic Two-Dimensional MoS Composites as High-Performance Osmotic Energy Conversion Membranes. J. Am. Chem. Soc. 143: 1932-1940.